Rewiring Cells: Synthetic biology as a tool to interrogate the organizational principles of living systems
Rewiring Cells: Synthetic biology as a tool to interrogate the organizational principles of living systems. Caleb J. Bashor, et al. Annu Rev Biophys. ;39:515-537. PMC2965450, F2

(a) Understanding the basis for modular connectivity in cellular networks allows us to design hypothesis-driven rewiring experiments. The addition of new linkages to existing networks can be used can test basic assumptions about how the networks function, and how flexible their behaviors are to changes in their network structure. (b) Circuit diagram representation of the model that Suel, et al. (, ) used to describe the transition between sporulation and competence states in B. Subtilis. Two critical feedback loops control levels of the master transcriptional regulator ComK: a positive auto-regulatory loop (purple) and a ComS-mediated triple-negative (net negative) feedback loop (). This architecture defines an excitatory circuit: stochastic fluctuation in ComK levels can cause the basal state of the circuit (which specifies sporulation) to transition to an unstable, excitatory state (which specifies competence) by triggering positive feedback loop activation. Competence switching is controlled by the positive feedback loop, while return to the basal state is mediated by the negative loop. Results from rewiring experiments support this model. In one case, bypassing the negative feedback loop resulted in cells that switched to irreversibly to competence. The addition of negative feedback regulationresulted in faster recovery from competence back to the basal state as well as lower cell-to-cell variability in switching times. (c) The MAP kinase pathway that mediates mating in yeast displays a graded, linear response with respect to input in both dose and time regimes, while other MAP kinase pathways in other organisms or cells show distinct dynamical behaviors. The scaffold protein Ste5 specifies mating pathway connectivity by coordinating the kinase cascade. In Bashor et al. (), positive and negative pathway modulators were recruited to the scaffold using synthetic protein-protein interaction domains in order to up- and down-regulate pathway activity. When placed under the control of pathway responsive promoters, positive and negative feedback loops can be engineered. By using competitive interactions to create a sink for modulator binding, or to create competitive, reciprocal recruitment of modulator to the scaffold, a number of different types of complex input/output behaviors were achieved, including adaptive and activation-delayed temporal profiles, as well converting the dose-response profile for the circuit from a graded to switch-like. Thus this single platform can be used to generate many of the diverse behaviors observed within the greater MAPK cascade family.
